Organism: Salmonella paratyphi C (strain RKS4594)

Sub-pathway: D-glyceraldehyde 3-phosphate and glycerone phosphate from D-glucose
Step 2 of 4: Glucose-6-phosphate isomerase, gene pgi (SPC_4282), UniProt C0Q4C6, EC 5.3.1.9
  alpha-D-glucose 6-phosphate = beta-D-fructose 6-phosphate [RHEA:11816]
  Location: Cytoplasm
  Evidence for the pathway: by sequence model
Step 3 of 4: ATP-dependent 6-phosphofructokinase, gene pfkA (SPC_4169), UniProt C0Q414, EC 2.7.1.11
  beta-D-fructose 6-phosphate + ATP = beta-D-fructose 1,6-bisphosphate + ADP + H(+) [RHEA:16109]
  Cofactors: Mg(2+)
  Regulation: Allosterically activated by ADP and other diphosphonucleosides, and allosterically inhibited by phosphoenolpyruvate.
  Location: Cytoplasm
  Evidence for the pathway: by sequence model

Sub-pathway: pyruvate from D-glyceraldehyde 3-phosphate
Step 3 of 5: 2,3-bisphosphoglycerate-dependent phosphoglycerate mutase, gene gpmA (SPC_0768), UniProt C0PWW0, EC 5.4.2.11
  (2R)-2-phosphoglycerate = (2R)-3-phosphoglycerate [RHEA:15901]
  Function: Catalyzes the interconversion of 2-phosphoglycerate and 3-phosphoglycerate.
  Evidence for the pathway: by sequence model
Step 3 of 5: Probable phosphoglycerate mutase GpmB, gene gpmB (SPC_4718), UniProt C0Q8F5, EC 5.4.2.-
  (2R)-2-phosphoglycerate = (2R)-3-phosphoglycerate [RHEA:15901]
  Evidence for the pathway: by sequence model
Step 4 of 5: Enolase, gene eno (SPC_3002), UniProt C0PXD5, EC 4.2.1.11
  (2R)-2-phosphoglycerate = phosphoenolpyruvate + H2O [RHEA:10164]
  Cofactors: Mg(2+)
  Location: Cytoplasm. Secreted. Cell surface
  Function: Catalyzes the reversible conversion of 2-phosphoglycerate (2-PG) into phosphoenolpyruvate (PEP). It is essential for the degradation of carbohydrates via glycolysis.
  Evidence for the pathway: by sequence model

Pathway: glycolysis (carbohydrate degradation) in Salmonella paratyphi C (strain RKS4594).
